LiuR regulon
Alteromonadales bacterium TW-7, RegPrecise 3

Biological process: Branched-chain amino acid degradation
Regulator family: MerR
Regulator locus tag: ATW7_12583
Regulog: LiuR - Alteromonadales
Regulator type: Transcription factor
Regulation mode: repressor
Size: 28 genes in 10 operons
Method: comparative genomics reconstruction; positions are relative to the first gene's start codon

Regulated operons:
Operon etfD
  Sites: CCTAACGTGTACGTCAAC at -191 (score 4.7); GTTGACGTAAACGTCAAC at -142 (score 5.7)
  etfD (ATW7_13183): Electron transfer flavoprotein-ubiquinone oxidoreductase (EC 1.5.5.1)
Operon liuR-liuA-liuB-liuC-liuD-liuE-liuF-liuG
  Site: CTTTACCTTTACGTAAAC at -59 (score 6)
  liuR (ATW7_12583): Predicted transcriptional regulator LiuR of leucine degradation pathway, MerR family
  liuA (ATW7_12578): Isovaleryl-CoA dehydrogenase (EC 1.3.99.10)
  liuB (ATW7_12573): Methylcrotonyl-CoA carboxylase carboxyl transferase subunit (EC 6.4.1.4)
  liuC (ATW7_12568): Methylglutaconyl-CoA hydratase (EC 4.2.1.18)
  liuD (ATW7_12563): Methylcrotonyl-CoA carboxylase biotin-containing subunit (EC 6.4.1.4)
  liuE (ATW7_12558): Hydroxymethylglutaryl-CoA lyase (EC 4.1.3.4)
  liuF (ATW7_12553): Succinyl-CoA:3-ketoacid-coenzyme A transferase subunit A (EC 2.8.3.5)
  liuG (ATW7_12548): Succinyl-CoA:3-ketoacid-coenzyme A transferase subunit B (EC 2.8.3.5)
Operon ivdA-ivdB-ivdC-ivdD-ivdE-ivdF-ivdG
  Site: GTTGACGTTAGCGTAAAC at -116 (score 6)
  ivdA (ATW7_12588): 3-ketoacyl-CoA thiolase [isoleucine degradation] (EC 2.3.1.16)
  ivdB (ATW7_12593): Methylmalonate-semialdehyde dehydrogenase (EC 1.2.1.27)
  ivdC (ATW7_12598): Branched-chain acyl-CoA dehydrogenase (EC 1.3.99.12)
  ivdD (ATW7_12603): Enoyl-CoA hydratase (EC 4.2.1.17)
  ivdE (ATW7_12608): Enoyl-CoA hydratase [valine degradation] (EC 4.2.1.17) / Enoyl-CoA hydratase [isoleucine degradation] (EC 4.2.1.17)
  ivdF (ATW7_12613): 3-hydroxyisobutyrate dehydrogenase (EC 1.1.1.31)
  ivdG (ATW7_12618): 3-hydroxyacyl-CoA dehydrogenase [isoleucine degradation] (EC 1.1.1.35)
Operon ATW7_03902-ATW7_03907
  Site: GTTTACGTAAACGTTAAC at -131 (score 5.8)
  ATW7_03902: hypothetical protein
  ATW7_03907: Sodium:solute symporter family protein
Operon acdH
  Site: GTTTACGTTCGAGTAAAG at -123 (score 5.4)
  acdH (ATW7_02937): Acyl-CoA dehydrogenase, short-chain specific (EC 1.3.99.2)
Operon gltB-gltD
  Site: GTTTACGTTTACGTAAAC at -277 (score 6.3)
  gltB (ATW7_06903): Glutamate synthase [NADPH] large chain (EC 1.4.1.13)
  gltD (ATW7_06908): Glutamate synthase [NADPH] small chain (EC 1.4.1.13)
Operon yciK
  Site: GTTAAACTTAACGTAAAG at -110 (score 5.1)
  yciK (ATW7_07484): Oxidoreductase, short-chain dehydrogenase/reductase family
Operon ldh
  Sites: GGTTACGCTAACGTAAAC at -244 (score 5.3); GCTAACGTAAACGTAAAG at -238 (score 5.3)
  ldh (ATW7_06658): Leucine dehydrogenase (EC 1.4.1.9)
Operon etfB-etfA
  Sites: GTTGACGTTTACGTCAAC at -96 (score 5.9); GTTGACGTACACGTTAGG at -47 (score 5)
  etfB (ATW7_13178): Electron transfer flavoprotein, beta subunit
  etfA (ATW7_13173): Electron transfer flavoprotein, alpha subunit
Operon bkdA1-bkdA2-bkdB
  Site: CTTTACGTTAACGTAAAG at -134 (score 6.3)
  bkdA1 (ATW7_13253): Branched-chain alpha-keto acid dehydrogenase, E1 component, alpha subunit (EC 1.2.4.4)
  bkdA2 (ATW7_13248): Branched-chain alpha-keto acid dehydrogenase, E1 component, beta subunit (EC 1.2.4.4)
  bkdB (ATW7_13243): Dihydrolipoamide acyltransferase component of branched-chain alpha-keto acid dehydrogenase complex (EC 2.3.1.168)
